KCNB1: innate immunity interactions
Curated in InnateDB. Organism: Homo sapiens.

DPP10 interacts with KCNB1 (physical association). coimmunoprecipitation, epithelial cell, embryonic kidney cell line, PMID 15911355